PAPPA (pregnancy-associated plasma protein A, pappalysin 1)
Signalling relations curated in SPIKE. Organism: Homo sapiens.

Interacts with: SKIL (Y2H) [PMID 15231748]; ATF7IP (Y2H) [PMID 15231748]; SMAD2 (Y2H) [PMID 15231748]; SMAD3 (Y2H) [PMID 15231748]; SMAD9 (Y2H) [PMID 15231748]